Pyridoxine 5'-phosphate biosynthesis in Cellvibrio japonicus (strain Ueda107) (Pseudomonas fluorescens subsp. cellulosa)

Class: Cofactor biosynthesis

Sub-pathway: pyridoxine 5'-phosphate from D-erythrose 4-phosphate
Step 2 of 5: Erythronate-4-phosphate dehydrogenase, gene pdxB (CJA_2376), UniProt B3PK14, EC 1.1.1.290
  4-phospho-D-erythronate + NAD(+) = (R)-3-hydroxy-2-oxo-4-phosphooxybutanoate + NADH + H(+) [RHEA:18829]
  Location: Cytoplasm
  Function: Catalyzes the oxidation of erythronate-4-phosphate to 3-hydroxy-2-oxo-4-phosphonooxybutanoate.
  Evidence for the pathway: by sequence model
